Organism: Neisseria gonorrhoeae (strain ATCC 700825 / FA 1090)

Sub-pathway: dimethylallyl diphosphate from (2E)-4-hydroxy-3-methylbutenyl diphosphate
Step 1 of 1: 4-hydroxy-3-methylbut-2-enyl diphosphate reductase, gene ispH (NGO_0072), UniProt Q5FAF2, EC 1.17.7.4
  isopentenyl diphosphate + 2 oxidized [2Fe-2S]-[ferredoxin] + H2O = (2E)-4-hydroxy-3-methylbut-2-enyl diphosphate + 2 reduced [2Fe-2S]-[ferredoxin] + 2 H(+) [RHEA:24488]
  dimethylallyl diphosphate + 2 oxidized [2Fe-2S]-[ferredoxin] + H2O = (2E)-4-hydroxy-3-methylbut-2-enyl diphosphate + 2 reduced [2Fe-2S]-[ferredoxin] + 2 H(+) [RHEA:24825]
  Cofactors: [4Fe-4S] cluster
  Function: Catalyzes the conversion of 1-hydroxy-2-methyl-2-(E)-butenyl 4-diphosphate (HMBPP) into a mixture of isopentenyl diphosphate (IPP) and dimethylallyl diphosphate (DMAPP). Acts in the terminal step of the DOXP/MEP pathway for isoprenoid precursor biosynthesis.
  Evidence for the pathway: by sequence model

Pathway: dimethylallyl diphosphate biosynthesis (isoprenoid biosynthesis) in Neisseria gonorrhoeae (strain ATCC 700825 / FA 1090).
